Organism: Chelativorans sp. (strain BNC1)

Sub-pathway: (S)-dihydroorotate from bicarbonate
Step 2 of 3: Aspartate carbamoyltransferase catalytic subunit, gene pyrB (Meso_1359), UniProt Q11IM0, EC 2.1.3.2
  carbamoyl phosphate + L-aspartate = N-carbamoyl-L-aspartate + phosphate + H(+) [RHEA:20013]
  Evidence for the pathway: by sequence model
Step 3 of 3: Dihydroorotase, gene pyrC (Meso_1475), UniProt Q11IA4, EC 3.5.2.3
  (S)-dihydroorotate + H2O = N-carbamoyl-L-aspartate + H(+) [RHEA:24296]
  Cofactors: Zn(2+)
  Evidence for the pathway: by sequence model

Sub-pathway: orotate from (S)-dihydroorotate (quinone route)
Step 1 of 1: Dihydroorotate dehydrogenase (quinone), gene pyrD (Meso_0094), UniProt Q11M76, EC 1.3.5.2
  (S)-dihydroorotate + a quinone = orotate + a quinol [RHEA:30187]
  Cofactors: FMN
  Location: Cell membrane; Peripheral membrane protein
  Function: Catalyzes the conversion of dihydroorotate to orotate with quinone as electron acceptor.
  Evidence for the pathway: by sequence model

Pathway: UMP biosynthesis via de novo pathway (pyrimidine metabolism) in Chelativorans sp. (strain BNC1).
